Ligand: Desogestrel
Organism: Homo sapiens

Receptors in cell-cell communication lists:
1. ESR1 (Estrogen receptor): listed by MetaLinksDB; metabolite binding; score 800; metabolite activation
2. PGR (Progesterone receptor): listed by MetaLinksDB; metabolite binding; score 914; metabolite activation